Col6a1 mouse PMID:23437220
GO-CAM causal activity model. Organism: Mus musculus.

Activities:
1. activity of Col6a1 [mutant phenotype: PMID 23437220]
   occurs in: muscle cell [PMID 23437220]
   is causally upstream of or within metabolic process [mutant phenotype: PMID 23437220]

2. activity of Col6a1 [mutant phenotype: PMID 23437220]
   occurs in: muscle cell [PMID 23437220]
   is causally upstream of or within energy reserve metabolic process [mutant phenotype: PMID 23437220]

3. activity of Col6a1 [mutant phenotype: PMID 23437220]
   occurs in: muscle cell [PMID 23437220]
   is causally upstream of or within sensory perception of mechanical stimulus [mutant phenotype: PMID 23437220]

4. activity of Col6a1 [mutant phenotype: PMID 23437220]
   occurs in: muscle cell [PMID 23437220]
   is causally upstream of or within response to lipid [mutant phenotype: PMID 23437220]

5. activity of Col6a1 [mutant phenotype: PMID 23437220]
   occurs in: muscle cell [PMID 23437220]
   is causally upstream of or within response to toxic substance [mutant phenotype: PMID 23437220]

6. activity of Col6a1 [mutant phenotype: PMID 23437220]
   occurs in: muscle cell [PMID 23437220]
   is causally upstream of or within 2-oxoglutarate metabolic process [mutant phenotype: PMID 23437220]

7. activity of Col6a1 [mutant phenotype: PMID 23437220]
   occurs in: muscle cell [PMID 23437220]
   is causally upstream of or within tricarboxylic acid cycle [mutant phenotype: PMID 23437220]

8. activity of Col6a1 [mutant phenotype: PMID 23437220]
   occurs in: muscle cell [PMID 23437220]
   is causally upstream of or within glycolytic process [mutant phenotype: PMID 23437220]

9. activity of Col6a1 [mutant phenotype: PMID 23437220]
   occurs in: muscle cell [PMID 23437220]
   is causally upstream of or within gene expression [mutant phenotype: PMID 23437220]

Gene products: Col6a1